lrpap1, low density lipoprotein receptor-related protein associated protein 1 (Danio rerio)

Lipid-related gene in the LIPID MAPS Proteome Database (LMP011579). Gene ID 333939. UniProt Q7ZW96.

Synonyms: wu:fi20f07; wu:fi22c06
GO function: heparin binding (IEA)
GO component: endoplasmic reticulum (IEA)
Domains: Alpha-2-macroglobulin RAP, C-terminal; Alpha-2-macroglobulin receptor-associated protein, domain 1